Inpp4b (MGI:MGI:2158925)
Organism: Mus musculus
Type: Gene Ontology causal activity model

Annotated activities:
- Inpp4b has lipid binding [direct assay: PMID 16631325]
- Inpp4b acts causally upstream of or within regulation of phosphatidylinositol 3-kinase/protein kinase B signal transduction [mutant phenotype: PMID 23078915]
- Inpp4b acts causally upstream of or within regulation of bone remodeling [mutant phenotype: PMID 21982707]
- Inpp4b acts causally upstream of or within regulation of nucleocytoplasmic transport [mutant phenotype: PMID 21982707]
- Inpp4b acts causally upstream of or within negative regulation of osteoclast differentiation [genetic interaction: PMID 21982707]
- Inpp4b acts causally upstream of or within phosphatidylinositol dephosphorylation [sequence orthology: GO_REF:0000008]
- Inpp4b acts causally upstream of or within intracellular calcium ion homeostasis [genetic interaction: PMID 21982707]
- Inpp4b has phosphatidylinositol bisphosphate phosphatase activity [direct assay: PMID 21982707]
- Inpp4b has phosphatidylinositol trisphosphate phosphatase activity [direct assay: PMID 21982707]
Other statements:
- Q1A6U9 (located in Golgi apparatus) [direct assay: PMID 16631325]
- Q1A6V0 (located in cytoplasm) [direct assay: PMID 16631325]
- Q1A6V1 (located in cytoplasm) [direct assay: PMID 16631325]